Reaction: O2 + Reduced flavoprotein + Melatonin <-> H2O + Oxidized flavoprotein + 6-Hydroxymelatonin (SABIO-RK)

Homo sapiens: unspecific monooxygenase (EC 1.14.14.1), CYP1A1 (P04798). Source: Metabolism of melatonin by human cytochromes p450 (PMID 15616152).
  O2 + Melatonin + Reduced flavoprotein => H2O + 6-Hydroxymelatonin + Oxidized flavoprotein; tissue liver; rate law Michaelis-Menten; recombinant; pH 7.4, 37 °C; Km(Melatonin) 1.92e-05 ± 2.01e-06 M, kcat/Km(Melatonin) 5500 M^-1 s^-1, concentration(Melatonin) 0 to 0.0002 M, kcat 0.1077 ± 0.003667 s^-1, concentration(unknown compound) 1e-08 M
Homo sapiens: unspecific monooxygenase (EC 1.14.14.1), CYP1A2 (P05177). Source: Metabolism of melatonin by human cytochromes p450 (PMID 15616152).
  Reduced flavoprotein + O2 + Melatonin => Oxidized flavoprotein + 6-Hydroxymelatonin + H2O; tissue liver; rate law Michaelis-Menten; recombinant; pH 7.4, 37 °C; kcat 0.1767 ± 0.005333 s^-1, kcat/Km(Melatonin) 6833 M^-1 s^-1, Km(Melatonin) 2.59e-05 ± 2.47e-06 M, concentration(Melatonin) 0 to 0.0002 M, concentration(unknown compound) 1e-08 M
Homo sapiens: unspecific monooxygenase (EC 1.14.14.1), CYP1B1 (Q16678). Source: Metabolism of melatonin by human cytochromes p450 (PMID 15616152).
  Melatonin + Reduced flavoprotein + O2 => 6-Hydroxymelatonin + Oxidized flavoprotein + H2O; rate law Michaelis-Menten; recombinant; pH 7.4, 37 °C; concentration(unknown compound) 1e-08 M, Km(Melatonin) 3.09e-05 ± 3.76e-06 M, kcat/Km(Melatonin) 2833 M^-1 s^-1, concentration(Melatonin) 0 to 0.0002 M, kcat 0.0885 ± 0.0035 s^-1
  Reduced flavoprotein + Melatonin + O2 => 6-Hydroxymelatonin + H2O + Oxidized flavoprotein; inhibited by (E)-2,3',4,5'-Tetramethoxystilbene; rate law Inhibition; recombinant; pH 7.4, 37 °C; concentration(unknown compound) 1e-08 M, concentration(Melatonin) 0.0001 M, concentration((E)-2,3',4,5'-Tetramethoxystilbene) 1e-10 to 1e-06 M, IC50((E)-2,3',4,5'-Tetramethoxystilbene) 3e-08 M, kcat 0.0885 ± 0.0035 s^-1